heparin-sepharose
Rattus norvegicus, Comparative Toxicogenomics Database, MeSH C037405

Interactions in context:
- AHR protein binds to heparin-sepharose (PMID 3020033)
- NR3C1 protein binds to heparin-sepharose (PMID 3020033)
